The Multifaceted Roles of Autophagy In Tumors--Implications For Breast Cancer
The Multifaceted Roles of Autophagy In Tumors--Implications For Breast Cancer. Jayanta Debnath. J Mammary Gland Biol Neoplasia. ;16(3):173-187. PMC3170851, F2

(A) Domain structure of the mammalian autophagy cargo receptors p62, NBR1, Ndp52, and NIX. Most of these proteins possess ubiquitin-binding domains (UBA or UBZ) and the LC3-interacting region (LIR) a linear amino acid motif required to bind LC3 and other ATG8 orthologues. (B) Misfolded and aggregated proteins are marked ubiquitin,, which is recognized by ubiquitin-binding domains of p62 and NBR1. These cargo receptors bind to LC3 (or another ATG8 orthologue) and target the substrate for autophagy. During mitophagy, damaged mitochondria are also ubiquitinated due to the recruitment of Parkin, an E3 ligase, which targets them for mitophagy. In a parallel pathway, the BH3 protein NIX is induced during mitophagy, interacts with LC3, and contributes to the recognition of mitochondria by autophagic membranes. (C) Autophagy inhibition can lead to the accumulation of damaged proteins and mitochondria, resulting in oxidative stress. At the same time, p62 accumulation and aggregation activates the Nrf2 pathway, which can promote the survival during oxidative stress, predisposing cells to genotoxic stress and oncogenic transformation.

Text mining of the figure suggests these Homo sapiens genes: NBR1, COIL, KEAP1
Text mining of the figure suggests these Mus musculus genes: Nbr1, Coil, Keap1, tm, It
